MNXR195718: R03277

Reaction: pyruvate + 2-hydroxy-3-oxopropanoate = 2-dehydro-3-deoxy-D-glucarate
Mass and charge balanced.
Compounds:
- pyruvate (MNXM23; chebi:15361), C3H3O3, charge -1, SMILES CC(=O)C(=O)[O-]
- 2-hydroxy-3-oxopropanoate (MNXM475; chebi:57978), C3H3O4, charge -1, SMILES O=CC(O)C(=O)[O-]
- 2-dehydro-3-deoxy-D-glucarate (MNXM2923; chebi:58098), C6H6O7, charge -2, SMILES O=C([O-])C(=O)C[C@H](O)[C@H](O)C(=O)[O-]
EC numbers: 4.1.2.20 (2-dehydro-3-deoxyglucarate aldolase)

The same reaction in each source database:
- KEGG R03277: 2-Hydroxy-3-oxopropanoate + Pyruvate <=> 2-Dehydro-3-deoxy-D-glucarate
- Rhea 10268: 2-dehydro-3-deoxy-D-glucarate = 2-hydroxy-3-oxopropanoate + pyruvate
- ModelSEED rxn02346 (R03277; 2-dehydro-3-deoxy-D-glucarate tartronate-semialdehyde-lyase; 2-dehydro-3-deoxy-D-glucarate tartronate-semialdehyde-lyase (pyruvate-forming); 2-dehydro-3-deoxyglucarate aldolase; 2-keto-3-deoxyglucarate aldolase; alpha-keto-beta-deoxy-D-glucarate aldolase): Pyruvate + Tartronate semialdehyde = 2-Dehydro-3-deoxy-D-glucarate
